Transcription factor: E2F1 (E2F transcription factor 1)
Organism: Homo sapiens
Source: HTRIdb
Content: experimentally verified transcription factor binding to human genes, grouped by technique and paper

Chromatin Immunoprecipitation, PMID 12149244 (1):
APAF1

Chromatin Immunoprecipitation, PMID 12438307 (1):
- MYCN (MYCN proto-oncogene, bHLH transcription factor)

Chromatin Immunoprecipitation, PMID 14576826 (1):
E2F1

Chromatin Immunoprecipitation, PMID 15592436 (1):
- TP53BP2 (tumor protein p53 binding protein 2)

Chromatin Immunoprecipitation, PMID 15735762 (1):
- MT1G (metallothionein 1G)

Chromatin Immunoprecipitation, PMID 16158053 (1):
DIRAS3

Chromatin Immunoprecipitation, PMID 16984923 (1):
- CDCA4 (cell division cycle associated 4)

Chromatin Immunoprecipitation, PMID 17106239 (1):
BRCA1

Chromatin Immunoprecipitation, PMID 17178887 (1):
AR

Chromatin Immunoprecipitation, PMID 17328667 (1):
ASF1B

Chromatin Immunoprecipitation, PMID 19015243 (3):
- ECT2 (epithelial cell transforming 2)
- KIF23 (kinesin family member 23)
- RACGAP1 (Rac GTPase activating protein 1)

Chromatin Immunoprecipitation, PMID 19303924 (1):
- FGFR1 (fibroblast growth factor receptor 1)

CpG Chromatin Immunoprecipitation, PMID 12629508 (24):
- OAZ2 (ornithine decarboxylase antizyme 2)
- PPT2 (palmitoyl-protein thioesterase 2)
- SAFB (scaffold attachment factor B)
- MFAP1 (microfibril associated protein 1)
- BMP4 (bone morphogenetic protein 4)
- GRAP (GRB2 related adaptor protein)
- EYA2 (EYA transcriptional coactivator and phosphatase 2)
- RAD51 (RAD51 recombinase)
- CYP27B1 (cytochrome P450 family 27 subfamily B member 1)
- EYA4 (EYA transcriptional coactivator and phosphatase 4)
- LACTB (lactamase beta)
- SMARCA5 (SNF2 related chromatin remodeling ATPase 5)
- NKX6-1 (NK6 homeobox 1)
- MYC (MYC proto-oncogene, bHLH transcription factor)
- KCNA3 (potassium voltage-gated channel subfamily A member 3)
- CBX5 (chromobox 5)
- GTF2H4 (general transcription factor IIH subunit 4)
- MEIS1 (Meis homeobox 1)
- DGKI (diacylglycerol kinase iota)
- H4C8 (H4 clustered histone 8)
- ALG5 (ALG5 dolichyl-phosphate beta-glucosyltransferase)
- UXT (ubiquitously expressed prefoldin like chaperone)
- H2BC11 (H2B clustered histone 11)
- DCC (DCC netrin 1 receptor)

Electrophoretic Mobility Shift Assay, PMID 11559537 (1):
BCL2

Electrophoretic Mobility Shift Assay, PMID 15033491 (1):
BORA

Electrophoretic Mobility Shift Assay, PMID 16512785 (1):
MAP3K5

Electrophoretic Mobility Shift Assay, PMID 18381203 (1):
TNFSF11

Electrophoretic Mobility Shift Assay, PMID 18503552 (1):
DBF4

Electrophoretic Mobility Shift Assay, PMID 18840615 (1):
HSPA5
